MNXR191630: hinokinin synthase

Reaction: (-)-pluviatolide (MNXM147290) + H(+) (MNXM1) + O2 (MNXM735438) + NADPH (MNXM738702) = hinokinin (MNXM56528) + NADP(+) (MNXM5) + 2 H2O (WATER)
Mass and charge balanced.

The same reaction in each source database:
- ModelSEED rxn46705 (hinokinin synthase): NADPH + O2 + H+ + ((3R,4R)-4-(2H-1,3-benzodioxol-5-ylmethyl)-3-[(4-hydroxy-3-methoxyphenyl)methyl]oxolan-2-one = 2 H2O + NADP + Hinokinin
